# FBXO28 (F-box protein 28)

Organism: Homo sapiens
Source: UbiBrowser, known E3 ligase substrates

E3 family: F-box

Substrates (1):
- FBXO28 (F-box protein 28): PMID 31678254
